Regulon: AraC regulon
Organism: Salmonella typhimurium LT2
Source: RegPrecise 3
Regulator type: Transcription factor
Regulation mode: activator (repressor)
Size: 6 genes in 4 operons
Method: comparative genomics reconstruction; positions are relative to the first gene's start codon
Biological process: Arabinose utilization
Effector: Arabinose
Regulator family: AraC
Regulator locus tag: STM0104
Regulog: AraC - Enterobacterales

Regulated operons:
Operon araC
  Sites: TCAGGCAGGATCCGCTA-(4)-TATGGACAAAAATGCTA at -279 (score 8.1); TGTGGACATTCCAGCCA-(4)-TATAGACACTTCTGTTA at -205 (score 8.4)
  araC (STM0104): Arabinose operon regulatory protein, AraC family
Operon araE
  Site: TAGCCATTTAATCCATA-(4)-TGCCGTTTCCAGCCTGA at -99 (score 6.9)
  araE (STM3016): Low-affinity L-arabinose transport system proton symport protein
Operon araB-araA-araD
  Sites: TAACAGAAGTGTCTATA-(4)-TGGCTGGAATGTCCACA at -173 (score 8.4); TAGCATTTTTGTCCATA-(4)-TAGCGGATCCTGCCTGA at -99 (score 8.1)
  araB (STM0103): Ribulokinase (EC 2.7.1.16)
  araA (STM0102): L-arabinose isomerase (EC 5.3.1.4)
  araD (STM0101): L-ribulose-5-phosphate 4-epimerase (EC 5.1.3.4)
Operon araJ
  Site: TAGCATAATAATGAATA-(4)-AAGACGGATAAGGAATG at -134 (score 7.1)
  araJ (STM0394): Protein AraJ precursor
